Compound: Avermectin A2a monosaccharide
KEGG compound C11974

Properties
- Formula: C42H64O12
- Exact mass: 760.4398
- Mol weight: 760.95

Reactions
- Avermectin A2a aglycone + dTDP-L-oleandrose <=> Avermectin A2a monosaccharide + dTDP (R06486, EC 2.4.1.-)
- Avermectin A2a monosaccharide + dTDP-L-oleandrose <=> Avermectin A2a + dTDP (R06487, EC 2.4.1.-)

Pathways
- Biosynthesis of 12-, 14- and 16-membered macrolides (map00522)

Classification
- Lipids > PK  Polyketides > PK04 Macrolides and lactone polyketides

Cross-references
- PubChem: 14135
- NIKKAJI: J2.778.613H
